MNXR187610: reaction in the MetaNetX namespace

Reaction: D-glucose (MNXM1364061) + 20-Glc-Protopanaxadiol-ginsenosides (MNXM744275) = 20-Glc-Glc-Protopanaxadiol-ginsenosides (MNXM744383) + H2O (WATER)
Not balanced or not checked.
Compounds:
- D-glucose (MNXM1364061; chebi:4167), C6H12O6, charge 0, SMILES OC[C@H]1OC(O)[C@H](O)[C@@H](O)[C@@H]1O
- 20-Glc-Protopanaxadiol-ginsenosides (MNXM744275; seedM:cpd36656), C36H61O8*, charge 0, SMILES [*]O[C@H]1CC[C@]2(C)[C@H]3C[C@@H](O)[C@@H]4[C@@H](C(C)(CCC=C(C)C)O[C@@H]5O[C@H](CO)[C@@H](O)[C@H](O)[C@H]5O)CC[C@@]4(C)[C@]3(C)CC[C@H]2C1(C)C
- 20-Glc-Glc-Protopanaxadiol-ginsenosides (MNXM744383; seedM:cpd37216), C42H71O13*, charge 0, SMILES [*]O[C@H]1CC[C@]2(C)[C@H]3C[C@@H](O)[C@@H]4[C@@H](C(C)(CCC=C(C)C)O[C@@H]5O[C@H](CO[C@@H]6O[C@H](CO)[C@@H](O)[C@H](O)[C@H]6O)[C@@H](O)[C@H](O)[C@H]5O)CC[C@@]4(C)[C@]3(C)CC[C@H]2C1(C)C
- H2O (WATER; mnx:WATER), H2O, charge 0, SMILES [H]O[H]

The same reaction in each source database:
- ModelSEED rxn47745: H2O + 20-Glc-Glc-Protopanaxadiol-ginsenosides = D-Glucose + 20-Glc-Protopanaxadiol-ginsenosides
